L-glycine (cpd16187) in ModelSEED biochemistry

Consumed in:
- ATP + tRNA(Gly) + L-glycine <=> PPi + AMP + Glycyl-tRNA(Gly) (rxn11122)
- Lipoylprotein + L-glycine <=> CO2 + S-Aminomethyldihydrolipoylprotein (rxn11123)